CK2 group
Oryctolagus cuniculus, Phospho.ELM

Substrates and sites (4):
- CASQ1 (calsequestrin 1): T381 LEDVLEGEINTEDDDDEDDDD; PMID 1985907
- PPP1R2 (protein phosphatase 1 regulatory inhibitor subunit 2): S121 EPKYRIREQESSGEEDSDLSP; S122 PKYRIREQESSGEEDSDLSPE; PMID 8288648
- EEF1B2 (eukaryotic translation elongation factor 1 beta 2): S106 KDDDDIDLFGSDDEEESEEAK; S112 DLFGSDDEEESEEAKRLREER; PMID 8547318
- EIF2S2 (eukaryotic translation initiation factor 2 subunit beta): S2 MSGDEMIFDPTM; S67 DEEDSRKKDASDDLDDLNFFN; PMID 8024572
